Pathway figure: Bacitracin Inhibits the Migration of U87-MG Glioma Cells via Interferences of the Integrin Outside-in Signaling Pathway
Paper: Bacitracin Inhibits the Migration of U87-MG Glioma Cells via Interferences of the Integrin Outside-in Signaling Pathway. Songyuan Li, et al. J Korean Neurosurg Soc. 2016 Mar;59(2):106-116. PMC4783475, F7

Caption: . Schematic model showing the potential role of bacitracin in inhibiting glioma cell invasion. Oxidized protein disulfide isomerase (PDI) and reduced PDI interconvert under the bacitracin-free condition. During the transformation process, PDI alters the conformation of integrin to a high affinity state and integrin binds tightly with the extracellular matrix (ECM) (integrin activation). Then, focal adhesion kinase (FAK), one of the downstream molecules of integrin, is phosphorylated, which increases matrix metalloproteinase-2 (MMP-2) production. Finally, the cell secretes MMP-2, resulting in increased cell invasion. The PDI cycle was disturbed after the cells were treated with bacitracin. Bacitracin binding with reduced PDI led to lack of oxidation of reduced PDI. Only reduced PDI was present on the cell membrane after extending the bacitracin treatment time. Then, integrin was not activated, resulting in decreased FAK phosphorylation and MMP-2 production. Finally, MMP-2 secretion decreased, which disturbed cell invasion.
